RHEA:36127: gibberellin A9 O-methyltransferase

Enzyme classification: EC 2.1.1.275, gibberellin A9 O-methyltransferase; EC 2.1.1.276, gibberellin A4 carboxyl methyltransferase
Equation: gibberellin A34 + S-adenosyl-L-methionine = O-methyl gibberellin A34 + S-adenosyl-L-homocysteine
Left side:
- gibberellin A34 [gibberellin A34(1−)]: CHEBI:73258; formula C19H23O6, charge -1; SMILES C=C1C[C@]23C[C@H]1CC[C@H]2[C@@]12C[C@H](O)[C@H](O)[C@@](C)(C(=O)O1)[C@H]2[C@@H]3C(=O)[O-]
- S-adenosyl-L-methionine [S-adenosyl-L-methionine zwitterion]: CHEBI:59789; formula C15H23N6O5S, charge 1; SMILES C[S+](CC[C@H]([NH3+])C(=O)[O-])C[C@H]1O[C@@H](n2cnc3c(N)ncnc32)[C@H](O)[C@@H]1O
Right side:
- O-methyl gibberellin A34 [gibberellin A34 methyl ester]: CHEBI:73260; formula C20H26O6, charge 0; SMILES C=C1C[C@]23C[C@H]1CC[C@H]2[C@@]12C[C@H](O)[C@H](O)[C@@](C)(C(=O)O1)[C@H]2[C@@H]3C(=O)OC
- S-adenosyl-L-homocysteine [S-adenosyl-L-homocysteine zwitterion]: CHEBI:57856; formula C14H20N6O5S, charge 0; SMILES Nc1ncnc2c1ncn2[C@@H]1O[C@H](CSCC[C@H]([NH3+])C(=O)[O-])[C@@H](O)[C@H]1O
Reaction SMILES (left to right): [H][C@]12CC[C@]3([H])[C@](CC1=C)(C2)[C@@H](C(=O)[O-])[C@@]1([H])[C@@]32C[C@H](O)[C@H](O)[C@@]1(C)C(=O)O2.C[S+](CC[C@H]([NH3+])C(=O)[O-])C[C@H]1O[C@@H](N2C=NC3=C2N=CN=C3N)[C@H](O)[C@@H]1O>>[H][C@]12CC[C@]3([H])[C@](CC1=C)(C2)[C@@H](C(=O)OC)[C@@]1([H])[C@@]32C[C@H](O)[C@H](O)[C@@]1(C)C(=O)O2.NC1=NC=NC2=C1N=CN2[C@@H]1O[C@H](CSCC[C@H]([NH3+])C(=O)[O-])[C@@H](O)[C@H]1O
Status: approved, chemically balanced.
Cross-references: MetaCyc RXN-11384

Literature: PMID:17220201
